# Foxp3 (forkhead box P3)

Organism: Mus musculus
Source: PhosphoSitePlus regulatory sites

Modified sites with a known effect (6):
- S19 phosphorylation: PSLALGPsPGVLPSW | function: protein degradation | process: cell growth, induced; transcription, altered | note: alanine mutants of S19 or T175 inhibited (lL2) or induced (CD25) transcription of FOXP3 responsive genes, suppressed T cell proliferation, and showed an anti-inflamatory effect in a murine colitis model | PMID 23853094
- K31 acetylation: PSWKTAPkGSELLGT | function: protein stabilization; ubiquitination | process: cell differentiation, induced | note: inhibits ubiquitination | PMID 22312127
- T175 phosphorylation: CTFPRSGtPRKDSNL | function: protein degradation | process: cell growth, induced; transcription, altered | note: alanine mutants of S19 or T175 inhibited (lL2) or induced (CD25) transcription of FOXP3 responsive genes, suppressed T cell proliferation, and showed an anti-inflamatory effect in a murine colitis model | PMID 23853094
- K262 acetylation: MQAHLAGkMALAKAP | function: protein stabilization; ubiquitination; intracellular localization | process: cell differentiation, induced; transcription, altered | note: inhibits ubiquitination; suppress production of the proinflammatory cytokines IFN-c and IL-17 by T cells, Treg gene expression and function | PMID 22312127; 30886050
- K262 ubiquitylation: MQAHLAGkMALAKAP | function: intracellular localization | note: K262 is important for Treg function and stability | PMID 30886105
- K267 acetylation: AGKMALAkAPSVASM | function: protein stabilization; ubiquitination | process: cell differentiation, induced | note: inhibits ubiquitination | PMID 22312127

Protein type: C2H2-type zinc finger protein; Cell cycle regulation; DNA-binding; Transcription factor
UniProt: Q99JB6
